Organism: Homo sapiens
Source: DisGeNet, disease

Members (5):
HIF1A, IRAK1, IRAK4, NOS2, VEGFA

Category: Cerebral Hypoxia-Ischemia